rpl22l1 (ZFIN:ZDB-GENE-060804-3)
GO-CAM causal activity model. Organism: Danio rerio.

Annotated activities:
- rpl22l1 has RNA binding; input smad1 [PMID 23449473]
- rpl22l1 acts causally upstream of or within definitive hemopoiesis [PMID 23449473]